Decreased, serotonin transporter activity leads to Increased, extracellular serotonin
Key event relationship 1430, AOP-Wiki
Upstream event: Decreased, serotonin transporter activity
Downstream event: Increased, extracellular serotonin

Part of:
- Network of SSRIs (selective serotonin reuptake inhibitors) (AOP 214)
- Mental stress to depression (AOP 221)
- Mental stress to agitation (AOP 222)
- SSRI (Selective serotonin reuptake inhibitor) to hypertension (AOP 226)